Organism: Homo sapiens

Ligands in cell-cell communication lists:
1. KLRD1 (Natural killer cells antigen CD94): listed by Baccin 2019 (via LIANA), OmniPath ligrecextra; most lists have ligand and receptor the other way round; PMID 18083576, 9886400, 16189514, 18332182, 9815261, 14734748, 18448674, 9486650

Receptor: HLA-E
Protein name: HLA class I histocompatibility antigen, alpha chain E